SynGO synapse annotation of Snx9
Organism: Rattus norvegicus
Type: Gene Ontology causal activity model
Rationale: Fig3: Micro-LC-MS/MS analysis identified dynamin-1 as an interacting partner of snx9 and was validated by GST pull-down assay. Immunocytochemistry further confirmed the interaction between snx9 and dynamin-1. Fig4A-C: SynaptopHluorin, a VAMP-2/synaptobrevin-2 fused with a pH-sensitive variant of GFP was used to check if the interaction between snx9 and dynamin1 could be involved in SV endocytosis. The fluorescence of spH is quenched once synaptic vesicles are endocytosed and re-acidified (from external pH ~7.4 to an internal pH of a synaptic vesicle ~5.5) and reliably reflects the kinetics of endocytosis. To investigate the effect of SNX9 on endocytosis, FLAG-tagged SNX9 or truncated SNX9 variants were cotransfected with spH into hippocampal neurons. Upon electrical stimulation (600 actions potentials/20 Hz), the fluorescence intensity of individual spH boutons increased rapidly, reached a peak, and then decayed with an exponential time course. In boutons expressing SNX9, synaptic vesicle endocytosis occurred much more slowly than in non-expressing boutons. Fig 4D: Histograms of the rates of spH fluorescence decay demonstrate that SNX9 overexpression significantly slows SV endocytosis than control. Fig 5A: An alternative method of measuring SV endocytosis involved employing FM 4-64, a red-shifting fluorescent lipophilic dye with the same protocol as in for Fig4. Fig 5B-C: The intensity of FM 4-64 staining of SNX9- or SNX9-SH3-transfected synaptic boutons were invariably higher than that of the control boutons confirming that endocytosis proceeds more slowly when SNX9 was overexpressed. Fig 8D-E: Co-transfecting neurons with Snx9 siRNA constructs and spH demonstrated a similar slowing of SV endocytosis. Fig 8A-C: The efficiency of Snx9 SiRNA constructs was verified by staining with the anti-snx9 antibody. The expression of snx9 was significantly lowered in neurons transfected with siRNA constructs than control. The expression of other endocytic proteins such as syndapin, dynamin, endophilin, and Rab5b was not affected. The authors claim that overexpression of SNX9 may act in a dominant-negative manner to prevent dynamin or N-WASP from interacting with other endocytic proteins. While silencing the expression of SNX9 could affect its physiological role in endocytosis. Overall, Snx9 seems to impair SV endocytosis in neurons.. Experimental description: E-18 primary rat hippocampal neurons were prepared from Sprague-Dawley as described in PMID: 11477424.
Gene products: Snx9

Annotated activities:
1. activity of Snx9 [RNAi, cell-based assay, confocal microscopy, direct assay, immunodetection assay, over expression analysis: PMID 17681954]
   part of: regulation of synaptic vesicle endocytosis (occurs in hippocampal formation) [PMID 17681954]